Candidate Homo sapiens genes, from OCR of the figure and alias matching: GNAQ, NF1, NRAS, BRAF, PTEN, CDC42, BAD, MTOR, MITF, CCND1
Candidate Mus musculus genes, from OCR of the figure and alias matching: Gnaq, Nf1, Nras, Braf, Pten, Cdc42, Bad, Mtor, Mitf, Ccnd1

Caption: Signaling pathways in melanoma. MAPK signaling promotes cell growth and survival and is constitutively active in most melanomas. RAS family members are activated by RTKs and signal through effector proteins including PI3K, RAF kinases, and Ral-GEFs. Oncogenic BRAF and NRAS are found in 40–60% and 10–30% of melanomas, respectively. c-KIT signaling is essential for melanocyte development and is associated with melanomas arising on acral, mucosal, and chronically sun-damaged skin. Mutations in GNAQ and GNA11, two G protein α-subunits involved in MAPK signaling, are the dominant genetic lesions in uveal melanomas. MITF, the master transcriptional regulator in melanocytes and lineage-specific oncogene, is expressed in response to MC1R signaling. Loss-of-function variants of MC1R are associated with the red hair/fair skin phenotype and increased melanoma susceptibility. Known melanoma oncogenes and tumor suppressors are labeled in red. Dotted lines represent omitted pathway components.
Paper: The melanoma revolution: from UV carcinogenesis to a new era in therapeutics. Jennifer A. Lo, et al. Science. ;346(6212):945-949. PMC4701046, F2
Pathway figure: Signaling pathways in melanoma
